(3E,7Z)-decadienoyl-CoA = (2E,7Z)-decadienoyl-CoA
Rhea reaction RHEA:84559

Left side:
- (3E,7Z)-decadienoyl-CoA [(3E,7Z)-decadienoyl-CoA(4−)]: CHEBI:233852; formula C31H46N7O17P3S, charge -4; SMILES CC/C=C\CC/C=C/CC(=O)SCCNC(=O)CCNC(=O)[C@H](O)C(C)(C)COP(=O)([O-])OP(=O)([O-])OC[C@H]1O[C@@H](n2cnc3c(N)ncnc32)[C@H](O)[C@@H]1OP(=O)([O-])[O-]
Right side:
- (2E,7Z)-decadienoyl-CoA [(2E,7Z)-decadienoyl-CoA(4−)]: CHEBI:233853; formula C31H46N7O17P3S, charge -4; SMILES CC/C=C\CCC/C=C/C(=O)SCCNC(=O)CCNC(=O)[C@H](O)C(C)(C)COP(=O)([O-])OP(=O)([O-])OC[C@H]1O[C@@H](n2cnc3c(N)ncnc32)[C@H](O)[C@@H]1OP(=O)([O-])[O-]
Reaction SMILES (left to right): CC/C=C\CC/C=C/CC(=O)SCCNC(=O)CCNC(=O)[C@H](O)C(C)(C)COP(=O)([O-])OP(=O)([O-])OC[C@H]1O[C@@H](N2C=NC3=C2N=CN=C3N)[C@H](O)[C@@H]1OP(=O)([O-])[O-]>>CC/C=C\CCC/C=C/C(=O)SCCNC(=O)CCNC(=O)[C@H](O)C(C)(C)COP(=O)([O-])OP(=O)([O-])OC[C@H]1O[C@@H](N2C=NC3=C2N=CN=C3N)[C@H](O)[C@@H]1OP(=O)([O-])[O-]
Status: preliminary, chemically balanced.
Gene Ontology function: GO:0004165 delta(3)-delta(2)-enoyl-CoA isomerase activity
Comment: Inferred from experimental evidence in parent RHEA:45228.
Specific form of: a (3E)-enoyl-CoA = a 4-saturated (2E)-enoyl-CoA (RHEA:45228)

Enzymes curated in Swiss-Prot (3 proteins, 3 organisms):
- Homo sapiens (Human): ECI1, Enoyl-CoA delta isomerase 1, mitochondrial (P42126; physiological direction left-to-right; curator inference; PMID:26474213, PMID:7818490)
- Mus musculus (Mouse): Eci1, Enoyl-CoA delta isomerase 1, mitochondrial (P42125; physiological direction left-to-right; by similarity)
- Rattus norvegicus (Rat): Eci1, Enoyl-CoA delta isomerase 1, mitochondrial (P23965; physiological direction left-to-right; curator inference; PMID:8218206)

Literature: PMID:10760462, PMID:26474213
